MetaCyc pathway: methanol oxidation to formaldehyde III

2 reactions in ModelSEED biochemistry, ordered through shared intermediates.

1. rxn16397 | methanol:N,N-dimethyl-4-nitrosoaniline oxidoreductase | Methanol + N,N-Dimethyl-4-nitrosoaniline <=> Formaldehyde + 4-(Hydroxylamino)-N,N-dimethylaniline | EC 1.1.99.37
2. rxn44933 | unnamed reaction | Methanol + Acceptor <=> Formaldehyde + Donor-H2 | EC 1.1.99.37

Classes: Methanol Oxidation; C1 Compound Utilization and Assimilation; Degradation/Utilization/Assimilation